Organism: Arabidopsis thaliana (Mouse-ear cress)

Sub-pathway: precorrin-2 from uroporphyrinogen III
Step 1 of 1: S-adenosyl-L-methionine-dependent uroporphyrinogen III methyltransferase, chloroplastic, gene UPM1 (At5g40850), UniProt Q42606, EC 2.1.1.107
  uroporphyrinogen III + 2 S-adenosyl-L-methionine => precorrin-2 + 2 S-adenosyl-L-homocysteine + H(+) [RHEA:32459] PMID:9006913
  Location: Plastid, chloroplast
  Function: Essential protein required for siroheme biosynthesis (PubMed:20592802). Catalyzes the two successive C-2 and C-7 methylation reactions involved in the conversion of uroporphyrinogen III to precorrin-2 via the intermediate formation of precorrin-1 (PubMed:9006913). It is a step in the biosynthesis of siroheme (PubMed:9006913). Promotes nitrogen and sulfur assimilation as well as photosynthesis efficiency by triggering chlorophyll, nitrite reductase (NiR) and sulfite reductase (SiR) biosynthesis (PubMed:29472934).
  Evidence for the pathway: experimental (PMID:9006913)

Sub-pathway: siroheme from sirohydrochlorin
Step 1 of 1: Sirohydrochlorin ferrochelatase, chloroplastic, gene SIRB (At1g50170), UniProt Q84JH7, EC 4.99.1.4
  sirohydrochlorin + Fe(2+) => siroheme + 2 H(+) [RHEA:24360] PMID:15545265
  Cofactors: [4Fe-4S] cluster
  Location: Plastid, chloroplast
  Function: Chelates iron to the siroheme precursor. Catalyzes the last step of the siroheme biosynthesis. Unlike its counterparts in bacteria, contains an [Fe-S] cluster which is not involved directly in the enzymatic reaction, but may play regulatory role in iron, sulfur and tetrapyrrole metabolism (PubMed:15545265, PubMed:22414210). The [Fe-S] cluster is required for normal plant growth (PubMed:22414210).
  Evidence for the pathway: curator inference

Pathway: siroheme biosynthesis (porphyrin-containing compound metabolism) in Arabidopsis thaliana (Mouse-ear cress).
